DOCK2 (Homo sapiens): relations recorded in NCI Pathway Interaction Database
Pathway Commons derived these pairs by rule from the database's reactions. Any PMIDs belong to those reactions, and may not test the pair.

DOCK2 changes the state of RAC1 [PMID 7479768, 7721814, 7753201, 7980444, 8276860, 8297393 and 162 more].